MNXR193079: reaction in the MetaNetX namespace

Reaction: CO2 (MNXM13) + 4-chloroaniline (MNXM6873) + dimethylamine (MNXM796) = H(+) (MNXM1) + monuron (MNXM62519) + H2O (WATER)
Mass and charge balanced.
Compounds:
- CO2 (MNXM13; chebi:16526), CO2, charge 0, SMILES O=C=O
- 4-chloroaniline (MNXM6873; chebi:20331), C6H6ClN, charge 0, SMILES NC1=CC=C(Cl)C=C1
- dimethylamine (MNXM796; chebi:58040), C2H8N, charge 1, SMILES C[NH2+]C
- H(+) (MNXM1; mnx:PROTON), H, charge 1, SMILES [H+]
- monuron (MNXM62519; chebi:38214), C9H11ClN2O, charge 0, SMILES CN(C)C(=O)NC1=CC=C(Cl)C=C1
- H2O (WATER; mnx:WATER), H2O, charge 0, SMILES [H]O[H]
EC numbers: 3.5.1.M21

The same reaction in each source database:
- MetaCyc RXN-21371: monuron + H2O + H+ => dimethylamine + CO2 + 4-chloroaniline
